Curated chemical-gene interactions, Comparative Toxicogenomics Database
Organism: Sus scrofa

Effects on cell and tissue processes:
- the compound inhibits the reaction [3-methyladenine inhibits the reaction [Quercetin inhibits the reaction [[Antimycin A co-treated with Deoxyglucose] results in increased apoptotic process]]], in Kidney Tubules, Proximal, Cell Line (PMID 25087994)

Compound: benzoylcarbonyl-aspartyl-glutamyl-valyl-aspartyl-fluoromethyl ketone (MeSH C110772)
